Organism: Homo sapiens

Regulation collected from pathway and interaction resources:
AIRE (Autoimmune regulator) represses transcription of [this gene product] [ExTRI, SIGNOR; PMID 22447927]
E2F4 (Transcription factor E2F4) regulates transcription of [this gene product] [HTRIdb; PMID 17531812]
FOXP3 (Forkhead box protein P3) regulates transcription of [this gene product] [HTRIdb; PMID 20554955]

Intercellular roles and location: adhesion, intracellular

Target: ICA1
Identifier: Q05084
Protein name: Islet cell autoantigen 1